# (3S)-3-Hydroxyadipyl-CoA
KEGG compound C14145

[Properties]
Formula: C27H44N7O20P3S
Exact mass: 911.1575
Mol weight: 911.66

[Reactions]
(3S)-3-Hydroxyadipyl-CoA + NAD+ <=> 3-Oxoadipyl-CoA + NADH + H+ (R06941, EC 1.1.1.157, 1.1.1.35)
5-Carboxy-2-pentenoyl-CoA + H2O <=> (3S)-3-Hydroxyadipyl-CoA (R06942, EC 4.2.1.17)

[Pathways]
Phenylalanine metabolism (map00360)
Caprolactam degradation (map00930)
Metabolic pathways (map01100)
Microbial metabolism in diverse environments (map01120)

[Modules]
Phenylacetate degradation, phenylaxetate => acetyl-CoA/succinyl-CoA (M00878)

[Classification]
Lipids > FA  Fatty acyls > FA07 Fatty esters > FA0705 Fatty acyl CoAs

[Cross-references]
PubChem: 7846957
ChEBI: 34002
LIPIDMAPS: LMFA07050117
J-GLOBAL: J2.788.051G
